RHINO-TopBP1 complex
Homo sapiens, CORUM

Functions: DNA damage checkpoint signaling; chromatin; nucleus; DNA repair
Cell line: HEK293 Flp-In T-REx cells; transfected Sf21 cells
Purification: anti tag coimmunoprecipitation
Reference: PMID 25602520

Subunits (2):
- RHNO1 (RAD9-HUS1-RAD1 interacting nuclear orphan 1): RAD9, HUS1, RAD1-interacting nuclear orphan protein 1
- TOPBP1 (DNA topoisomerase II binding protein 1): DNA topoisomerase 2-binding protein 1
